A KEGG ortholog group

This ortholog is GTPase-activating protein NEL1.
KEGG ortholog K24128
Symbol: NEL1

[Genes in model organisms]
  Saccharomyces cerevisiae (budding yeast): NEL1
